Pathway: L-threonine biosynthesis
Organism: Bacillus anthracis

Class: Amino-acid biosynthesis

Sub-pathway: L-threonine from L-aspartate
Step 4 of 5: Homoserine kinase, gene thrB (BA_1970), UniProt Q81RS0, EC 2.7.1.39
  L-homoserine + ATP = O-phospho-L-homoserine + ADP + H(+) [RHEA:13985]
  Location: Cytoplasm
  Evidence for the pathway: by sequence model
